Water Pollutants, Chemical
Paracyclopina nana, Comparative Toxicogenomics Database, MeSH D014874

Water Pollutants, Chemical results in increased expression of mRNA:
- CYP20A1 (PMID 28088650)
